24 reactions in ModelSEED biochemistry, ordered through shared intermediates.

1. rxn26790 | RXN66-141.c | gamma-Hydroxy-3-pyridinebutanoate => 2 H+ + 3-Succinoylpyridine | dG'0 -7.1 +/- 0.5 kcal/mol (eQuilibrator)
2. rxn26791 | RXN66-142.c | gamma-Hydroxy-3-pyridinebutanoate <=> H2O + 4-(3-pyridyl)-3-butenoate | dG'0 0.6 +/- 0.4 kcal/mol (eQuilibrator)
3. rxn26792 | RXN66-144.c | 2 H+ + 4-(3-pyridyl)-3-butenoate <=> 4-(3-pyridyl)-butanoate | dG'0 -2.0 +/- 0.5 kcal/mol (eQuilibrator)
4. rxn26793 | RXN66-145.c | 4-(3-pyridyl)-butanoate => 2-(3-pyridyl)acetic acid
5. rxn26993 | RXN66-61.c | Nicotine + Reduced-Flavoproteins <=> 5 H+ + (S)-1-(methylene-11C)-2-(3-pyridinyl)pyrrolidinium + Oxidized-Flavoproteins | EC 1.14.14.1
6. rxn26995 | aldehyde oxidase | H2O + O2 + (S)-1-(methylene-11C)-2-(3-pyridinyl)pyrrolidinium => H2O2 + H+ + cotinine | EC 1.2.3.-, 1.2.3.1
7. rxn26815 | RXN66-161.c | O2 + cotinine + Reduced-Flavoproteins <=> H2O + H+ + trans-3'-hydroxycotinine + Oxidized-Flavoproteins | EC 1.14.14.1
8. rxn26817 | RXN66-162.c | UDPglucuronate + trans-3'-hydroxycotinine <=> UDP + H+ + trans-3-hydroxycotinine-glucuronide | EC 2.4.1.17; dG'0 -0.6 +/- 0.6 kcal/mol (eQuilibrator)
9. rxn43158 | unnamed reaction | gamma-Hydroxy-3-pyridinebutanoate + Acceptor <=> 3-Succinoylpyridine + Donor-H2
10. rxn43479 | unnamed reaction | O2 + Nicotine + Reduced flavin <=> 2 H2O + H+ + Flavin + (S)-1-(methylene-11C)-2-(3-pyridinyl)pyrrolidinium
11. rxn26780 | RXN66-104.c | demethylcotinine => 4-(3-pyridyl)-4-oxobutyramide
12. rxn26781 | RXN66-105.c | 4-(3-pyridyl)-4-oxobutyramide => 3-Succinoylpyridine | dG'0 -60.2 +/- 1.6 kcal/mol (dGPredictor)
13. rxn26818 | RXN66-163.c | O2 + cotinine + Reduced-Flavoproteins <=> H2O + H+ + 5'-hydroxycotinine + Oxidized-Flavoproteins | EC 1.14.14.1
14. rxn26820 | RXN66-164.c | 5'-hydroxycotinine => 4-(3-pyridyl)-4-oxo-N-methylbutyramide
15. rxn26821 | RXN66-165.c | 4-(3-pyridyl)-4-oxo-N-methylbutyramide => 3-Succinoylpyridine
16. rxn26822 | RXN66-166.c | cotinine => (5s)-1-methyl-5-(1-oxido-3-pyridinyl)-2-pyrrolidinone
17. rxn26823 | RXN66-167.c | cotinine <=> N-methylcotininium ion
18. rxn26824 | RXN66-168.c | UDPglucuronate + cotinine <=> UDP + cotinine-glucuronide | EC 2.4.1.17
19. rxn26825 | RXN66-169.c | O2 + cotinine + Reduced-Flavoproteins <=> H2O + H+ + N'-hydroxymethyl-norcotinine + Oxidized-Flavoproteins | EC 1.14.14.1
20. rxn26836 | RXN66-170.c | O2 + N'-hydroxymethyl-norcotinine + Reduced-Flavoproteins <=> H2O + demethylcotinine + Oxidized-Flavoproteins | EC 1.14.14.1
21. rxn40769 | unnamed reaction | 4-(3-pyridyl)-butanoate + Acceptor <=> 4-(3-pyridyl)-3-butenoate + Donor-H2 | EC 1.1.-.-
22. rxn43273 | unnamed reaction | O2 + Reduced flavin + cotinine <=> H2O + H+ + Flavin + 5'-hydroxycotinine
23. rxn45885 | unnamed reaction | O2 + Reduced flavin + cotinine <=> H2O + H+ + Flavin + N'-hydroxymethyl-norcotinine
24. rxn47630 | unnamed reaction | O2 + Reduced flavin + cotinine <=> H2O + H+ + Flavin + trans-3'-hydroxycotinine

The MetaCyc pathway above is nicotine degradation V.
Classes: Nicotine Degradation; Degradation/Utilization/Assimilation-Other; Degradation/Utilization/Assimilation